In vitro metabolism assessment of thiacloprid in rainbow trout and rat by LC-UV and high resolution-mass spectrometry
PMC9536423
